Receptor: Flt3
Organism: Mus musculus
Protein name: Receptor-type tyrosine-protein kinase FLT3

Ligands in cell-cell communication lists:
Flt3l: listed by Baccin 2020, Cain 2020, CellChatDB v2, CellTalkDB, ConnectomeDB2025, Ding 2016, LIANA mouse consensus, NicheNet v1, Skelly 2018, Yuzwa 2016; FLT3 signalling; secreted signaling; Cytokine; secreted ligand; curators' verdict: not expressed; PMID 25992210, 7505204, 29572360, 15147956, 9651358